BioModels BIOMD0000000308: Tyson2003_NegFB_Oscillator

Organism: cellular organisms
Publication: PMID 12648679
Annotated as: GO:0051098, GO:0007243

Originally created by libAntimony v1.4 (using libSBML 3.4.1)
This is an SBML implementation the model of negative feedback oscillator (figure 2a) described in the article:
Sniffers, buzzers, toggles and blinkers: dynamics of regulatory and signaling pathways in the cell.
Tyson JJ, Chen KC, Novak B. Curr Opin Cell Biol. 2003 Apr;15(2):221-31. PubmedID:12648679; DOI:10.1016/S0955-0674(03)00017-6;
Abstract:
The physiological responses of cells to external and internal stimuli are governed by genes and proteins interacting in complex networks whose dynamical properties are impossible to understand by intuitive reasoning alone. Recent advances by theoretical biologists have demonstrated that molecular regulatory networks can be accurately modeled in mathematical terms. These models shed light on the design principles of biological control systems and make predictions that have been verified experimentally.
Originally created by libAntimony v1.4 (using libSBML 3.4.1)

Compartments: env (size 1) GO:0005623

Species
- Rp: initial 0; KEGG C00562
- X: initial 0; CHEBI:36080
- Yp: initial 0; KEGG C00562; GO:0016301
- S: initial 0; fixed
- Y: fixed; CHEBI:36080
- R: fixed; CHEBI:36080

Reactions
1. r1 (biochemical reaction): (nothing) => X
   non-essential activator: S
   rate = env * (k0 + k1 * S)
   GO:0009058
2. r2 (degradation): X => (nothing)
   non-essential activator: Rp
   rate = env * (k2 + k2_prime * Rp) * X
   GO:0009056
3. r3 (phosphorylation): Y => Yp
   essential activator: X
   rate = env * k3 * X * (Yt - Yp) / (Km3 + Yt - Yp)
   GO:0006468
4. r4 (dephosphorylation): Yp => Y
   rate = env * k4 * Yp / (Km4 + Yp)
   GO:0006470
5. r5 (phosphorylation): R => Rp
   enzymatic catalyst: Yp
   rate = env * k5 * Yp * (Rt - Rp) / (Km5 + Rt - Rp)
   GO:0006468
6. r6 (dephosphorylation): Rp => R
   rate = env * k6 * Rp / (Km6 + Rp)
   GO:0006470

Rules and equations
- Y = Yt - Yp
- R = Rt - Rp

Parameters
k0 = 0 M per s; k1 = 1 per s; k2 = 0.01 per s; k2_prime = 10 per M per s; k3 = 0.1 per s; Yt = 1 M; Km3 = 0.01 M; k4 = 0.2 M per s; Km4 = 0.01 M; k5 = 0.1 per s; Rt = 1 M; Km5 = 0.01 M
k6 = 0.05 M per s; Km6 = 0.01 M